Pathway figure: Proposed metabolic degradation pathway of azoxystrobin in strain SH14
Paper: Kinetics and New Mechanism of Azoxystrobin Biodegradation by an Ochrobactrum anthropi Strain SH14. Yanmei Feng, et al. Microorganisms. 2020 May;8(5):625. PMC7284741, F6
